EC 4.1.99.19: 2-iminoacetate synthase

Class: Lyases (EC 4.-.-.-) > Carbon-carbon lyases (EC 4.1.-.-) > Other carbon-carbon lyases (EC 4.1.99.-)
Reaction catalysed:
- L-tyrosine + S-adenosyl-L-methionine + NADPH = 2-iminoacetate + 4-methylphenol + 5'-deoxyadenosine + L-methionine + NADP(+)
Rhea reactions: L-tyrosine + S-adenosyl-L-methionine + NADPH = 2-iminoacetate + 4-methylphenol + 5'-deoxyadenosine + L-methionine + NADP(+) (RHEA:26361)
Comments:
- Binds a [4Fe-4S] cluster that is coordinated by 3 cysteines and an exchangeable S-adenosyl-L-methionine molecule.
- The first stage of catalysis is reduction of the S-adenosyl-L-methionine to produce methionine and a 5-deoxyadenosin-5-yl radical that is crucial for the conversion of the substrate.
- Part of the pathway for thiamine biosynthesis.
- Formerly EC 1.3.99.n2.
Cofactors recorded on its proteins: [4Fe-4S] cluster (2)
Pathways recorded on its proteins:
- Cofactor biosynthesis; thiamine diphosphate biosynthesis (2)

Swiss-Prot proteins (2 in 2 organisms):
- Escherichia coli (strain K12): thiH (P30140)
- Salmonella typhimurium (strain LT2 / SGSC1412 / ATCC 700720): thiH (Q9S498)
